Curated chemical-gene interactions, Comparative Toxicogenomics Database
Organism: organism not stated

The compound results in increased activity of protein:
- PPARG (PMID 19924040)

Compound: San-Ao decoction (MeSH C546519)
